abanoquil
Homo sapiens, Comparative Toxicogenomics Database, MeSH C058534

Abanoquil binds to protein:
- ADRA1A, ADRA1B, ADRA1D (PMID 8183249)
